One subsystem of iLB1027_lipid, a genome-scale metabolic model of Phaeodactylum tricornutum CCAP 1055/1: 1 reaction and 1 gene.

reaction | equation | compartment | EC | gene rule | PMID
S-adenosyl-L-methionine:2-methyl-6-solanyl-1,4-benzoquinol C3-methyltransferase | 2-Methyl-6-solanyl-1,4-benzoquinol + S-Adenosyl-L-methionine => S-Adenosyl-L-homocysteine + H+ + Plastoquinol | chloroplast | - | PHATRDRAFT_33530 | -

Subsystem: Plastoquinol biosynthesis